Causal activity model. Organism: Danio rerio.

1. activity of flt4 [mutant phenotype: PMID 32668254]
   is causally upstream of or within atrioventricular canal development [mutant phenotype: PMID 32668254]

Gene products: flt4

Model: atrioventricular canal development enabled by flt4 Drer